Isopentenyl diphosphate biosynthesis via DXP pathway in Thermosipho melanesiensis (strain DSM 12029 / CIP 104789 / BI429)

Class: Isoprenoid biosynthesis

Sub-pathway: isopentenyl diphosphate from 1-deoxy-D-xylulose 5-phosphate
Step 2 of 6: 2-C-methyl-D-erythritol 4-phosphate cytidylyltransferase, gene ispD (Tmel_1925), UniProt A6LPA6, EC 2.7.7.60
  2-C-methyl-D-erythritol 4-phosphate + CTP + H(+) = 4-CDP-2-C-methyl-D-erythritol + diphosphate [RHEA:13429]
  Evidence for the pathway: by sequence model
Step 3 of 6: 4-diphosphocytidyl-2-C-methyl-D-erythritol kinase, gene ispE (Tmel_0318), UniProt A6LJT9, EC 2.7.1.148
  4-CDP-2-C-methyl-D-erythritol + ATP = 4-CDP-2-C-methyl-D-erythritol 2-phosphate + ADP + H(+) [RHEA:18437]
  Evidence for the pathway: by sequence model
